Caption: Overview of the Patient’s PathwayCAG = coronary angiography; cath. lab. = catheterization laboratory; ICU = intensive care unit; LAD = left anterior descending; LCx = left circumflex; LM = left main; pPCI = primary percutaneous coronary intervention; STEMI = ST-segment elevation myocardial infarction
Paper: Unexpected Percutaneous Ventricular Assist Device Failure in a Complex Case of Infarct-Related Cardiogenic Shock. Sarah Louise Duus Holle, et al. JACC Case Rep. 2025 Jun 04;30(13). PMC12235164, F4
Pathway figure: Patient’s PathwayCAG = coronary angiography; cath
